Organism: Saccharomyces cerevisiae
Source: UbiBrowser, known E3 ligase substrates

Substrates (1):
- CTF13 (Ctf13p): PMID 22199232

E3 family: Other
E3 ubiquitin ligase: CTF13 (Ctf13p)
